Pathway figure: Multi-Scale Agent-Based Multiple Myeloma Cancer Modeling and the Related Study of the Balance between Osteoclasts and Osteoblasts
Paper: Multi-Scale Agent-Based Multiple Myeloma Cancer Modeling and the Related Study of the Balance between Osteoclasts and Osteoblasts. Minna Qiao, et al. PLoS One. 2015;10(12):e0143206. PMC4676611, F1
Text mining of the figure suggests these Homo sapiens genes: DKK1, WNT7A, WNT7B, TNFRSF11A, TNFSF11, TNFRSF11B, WNT8B, WNT4, WNT1, WNT5A, WNT16, WNT6, WNT10B, WNT11, WNT8A, WNT2B, WNT10A, WNT5B, TNF, WNT3, WNT9A, WNT2, WNT3A, WNT9B

Caption: I: The Wnt signaling pathway stimulates the growth, differentiation and activity of osteoblasts. II:Dickkopf (DKK1) inhibits the phosphorylation of beta-catenin to prevent its degradation. III: The ratio of OPG/RANKL is negatively related to the number of OCs. IV: TNFα stimulates the formation of MMs and induces stromal cells to secrete factors, such as RANKL, that drive OC formation.
